Organism: Aspergillus nidulans (strain FGSC A4 / ATCC 38163 / CBS 112.46 / NRRL 194 / M139) (Emericella nidulans)

Member: Austinoid biosynthesis clusters protein J, gene ausJ, UniProt C8VQ92
  Function: Part of the gene cluster B that mediates the biosynthesis of austinol and dehydroaustinol, two fungal meroterpenoids (PubMed:22329759). The first step of the pathway is the synthesis of 3,5-dimethylorsellinic acid by the polyketide synthase ausA (PubMed:22329759). 3,5-dimethylorsellinic acid is then prenylated by the polyprenyl transferase ausN (PubMed:22329759). Further epoxidation by the FAD-dependent monooxygenase ausM and cyclization by the probable terpene cyclase ausL lead to the formation of protoaustinoid A (PubMed:22329759). Protoaustinoid A is then oxidized to spiro-lactone preaustinoid A3 by the combined action of the FAD-binding monooxygenases ausB and ausC, and the dioxygenase ausE (PubMed:22329759, PubMed:23865690). Acid-catalyzed keto-rearrangement and ring contraction of the tetraketide portion of preaustinoid A3 by ausJ lead to the formation of preaustinoid A4 (PubMed:22329759). The aldo-keto reductase ausK, with the help of ausH, is involved in the next step by transforming preaustinoid A4 into isoaustinone which is in turn hydroxylated by the P450 monooxygenase ausI to form austinolide (PubMed:22329759). Finally, the cytochrome P450 monooxygenase ausG modifies austinolide to austinol (PubMed:22329759). Austinol can be further modified to dehydroaustinol which forms a diffusible complex with diorcinol that initiates conidiation (PubMed:22234162, PubMed:22329759). Due to genetic rearrangements of the clusters and the subsequent loss of some enzymes, the end products of the Emericella nidulans austinoid biosynthesis clusters are austinol and dehydroaustinol, even if additional enzymes, such as the O-acetyltransferase ausQ and the cytochrome P450 monooxygenase ausR are still functional (PubMed:29076725).
  Evidence for the pathway: experimental (PMID:22329759)
Member: Aldo-keto reductase ausK, gene ausK, UniProt C8VQ93, EC 1.1.1.-
  Function: Aldo-keto reductase; part of the gene cluster B that mediates the biosynthesis of austinol and dehydroaustinol, two fungal meroterpenoids (PubMed:22329759). The first step of the pathway is the synthesis of 3,5-dimethylorsellinic acid by the polyketide synthase ausA (PubMed:22329759). 3,5-dimethylorsellinic acid is then prenylated by the polyprenyl transferase ausN (PubMed:22329759). Further epoxidation by the FAD-dependent monooxygenase ausM and cyclization by the probable terpene cyclase ausL lead to the formation of protoaustinoid A (PubMed:22329759). Protoaustinoid A is then oxidized to spiro-lactone preaustinoid A3 by the combined action of the FAD-binding monooxygenases ausB and ausC, and the dioxygenase ausE (PubMed:22329759, PubMed:23865690). Acid-catalyzed keto-rearrangement and ring contraction of the tetraketide portion of preaustinoid A3 by ausJ lead to the formation of preaustinoid A4 (PubMed:22329759). The aldo-keto reductase ausK, with the help of ausH, is involved in the next step by transforming preaustinoid A4 into isoaustinone which is in turn hydroxylated by the P450 monooxygenase ausI to form austinolide (PubMed:22329759). Finally, the cytochrome P450 monooxygenase ausG modifies austinolide to austinol (PubMed:22329759). Austinol can be further modified to dehydroaustinol which forms a diffusible complex with diorcinol that initiates conidiation (PubMed:22234162, PubMed:22329759). Due to genetic rearrangements of the clusters and the subsequent loss of some enzymes, the end products of the Emericella nidulans austinoid biosynthesis clusters are austinol and dehydroaustinol, even if additional enzymes, such as the O-acetyltransferase ausQ and the cytochrome P450 monooxygenase ausR are still functional (PubMed:29076725).
  Evidence for the pathway: experimental (PMID:22329759)
Member: Terpene cyclase ausL, gene ausL, UniProt Q5AR23, EC 4.2.3.-
  Location: Membrane; Multi-pass membrane protein
  Function: Terpene cyclase; part of the gene cluster B that mediates the biosynthesis of austinol and dehydroaustinol, two fungal meroterpenoids (PubMed:22329759). The first step of the pathway is the synthesis of 3,5-dimethylorsellinic acid by the polyketide synthase ausA (PubMed:22329759). 3,5-dimethylorsellinic acid is then prenylated by the polyprenyl transferase ausN (PubMed:22329759). Further epoxidation by the FAD-dependent monooxygenase ausM and cyclization by the probable terpene cyclase ausL lead to the formation of protoaustinoid A (PubMed:22329759). Protoaustinoid A is then oxidized to spiro-lactone preaustinoid A3 by the combined action of the FAD-binding monooxygenases ausB and ausC, and the dioxygenase ausE (PubMed:22329759, PubMed:23865690). Acid-catalyzed keto-rearrangement and ring contraction of the tetraketide portion of preaustinoid A3 by ausJ lead to the formation of preaustinoid A4 (PubMed:22329759). The aldo-keto reductase ausK, with the help of ausH, is involved in the next step by transforming preaustinoid A4 into isoaustinone which is in turn hydroxylated by the P450 monooxygenase ausI to form austinolide (PubMed:22329759). Finally, the cytochrome P450 monooxygenase ausG modifies austinolide to austinol (PubMed:22329759). Austinol can be further modified to dehydroaustinol which forms a diffusible complex with diorcinol that initiates conidiation (PubMed:22234162, PubMed:22329759). Due to genetic rearrangements of the clusters and the subsequent loss of some enzymes, the end products of the Emericella nidulans austinoid biosynthesis clusters are austinol and dehydroaustinol, even if additional enzymes, such as the O-acetyltransferase ausQ and the cytochrome P450 monooxygenase ausR are still functional (PubMed:29076725).
  Evidence for the pathway: experimental (PMID:22329759)
Member: FAD-dependent monooxygenase ausM, gene ausM, UniProt C8VQ98, EC 1.-.-.-
  Cofactors: FAD
  Location: Membrane; Single-pass membrane protein
  Function: FAD-dependent monooxygenase; part of the gene cluster B that mediates the biosynthesis of austinol and dehydroaustinol, two fungal meroterpenoids (PubMed:22329759). The first step of the pathway is the synthesis of 3,5-dimethylorsellinic acid by the polyketide synthase ausA (PubMed:22329759). 3,5-dimethylorsellinic acid is then prenylated by the polyprenyl transferase ausN (PubMed:22329759). Further epoxidation by the FAD-dependent monooxygenase ausM and cyclization by the probable terpene cyclase ausL lead to the formation of protoaustinoid A (PubMed:22329759). Protoaustinoid A is then oxidized to spiro-lactone preaustinoid A3 by the combined action of the FAD-binding monooxygenases ausB and ausC, and the dioxygenase ausE (PubMed:22329759, PubMed:23865690). Acid-catalyzed keto-rearrangement and ring contraction of the tetraketide portion of preaustinoid A3 by ausJ lead to the formation of preaustinoid A4 (PubMed:22329759). The aldo-keto reductase ausK, with the help of ausH, is involved in the next step by transforming preaustinoid A4 into isoaustinone which is in turn hydroxylated by the P450 monooxygenase ausI to form austinolide (PubMed:22329759). Finally, the cytochrome P450 monooxygenase ausG modifies austinolide to austinol (PubMed:22329759). Austinol can be further modified to dehydroaustinol which forms a diffusible complex with diorcinol that initiates conidiation (PubMed:22234162, PubMed:22329759). Due to genetic rearrangements of the clusters and the subsequent loss of some enzymes, the end products of the Emericella nidulans austinoid biosynthesis clusters are austinol and dehydroaustinol, even if additional enzymes, such as the O-acetyltransferase ausQ and the cytochrome P450 monooxygenase ausR are still functional (PubMed:29076725).
  Evidence for the pathway: experimental (PMID:22329759)
Member: Polyprenyl transferase ausN, gene ausN, UniProt Q5AR21, EC 2.5.1.-
  3,5-dimethylorsellinate + (2E,6E)-farnesyl diphosphate => (3R)-3-farnesyl-6-hydroxy-2,3,5-trimethyl-4-oxocyclohexa-1,5-diene-1-carboxylate + diphosphate + H(+) [RHEA:49632] PMID:22329759
  Cofactors: Mg(2+)
  Location: Membrane; Multi-pass membrane protein
  Evidence for the pathway: experimental (PMID:22329759)
Member: O-acyltransferase ausQ, gene ausQ, UniProt A0A1U8QLK0, EC 2.3.1.-
  Function: O-acyltransferase; part of the gene cluster B that mediates the biosynthesis of austinol and dehydroaustinol, two fungal meroterpenoids (PubMed:22329759). The first step of the pathway is the synthesis of 3,5-dimethylorsellinic acid by the polyketide synthase ausA (PubMed:22329759). 3,5-dimethylorsellinic acid is then prenylated by the polyprenyl transferase ausN (PubMed:22329759). Further epoxidation by the FAD-dependent monooxygenase ausM and cyclization by the probable terpene cyclase ausL lead to the formation of protoaustinoid A (PubMed:22329759). Protoaustinoid A is then oxidized to spiro-lactone preaustinoid A3 by the combined action of the FAD-binding monooxygenases ausB and ausC, and the dioxygenase ausE (PubMed:22329759, PubMed:23865690). Acid-catalyzed keto-rearrangement and ring contraction of the tetraketide portion of preaustinoid A3 by ausJ lead to the formation of preaustinoid A4 (PubMed:22329759). The aldo-keto reductase ausK, with the help of ausH, is involved in the next step by transforming preaustinoid A4 into isoaustinone which is in turn hydroxylated by the P450 monooxygenase ausI to form austinolide (PubMed:22329759). Finally, the cytochrome P450 monooxygenase ausG modifies austinolide to austinol (PubMed:22329759). Austinol can be further modified to dehydroaustinol which forms a diffusible complex with diorcinol that initiates conidiation (PubMed:22234162, PubMed:22329759). Due to genetic rearrangements of the clusters and the subsequent loss of some enzymes, the end products of the Emericella nidulans austinoid biosynthesis clusters are austinol and dehydroaustinol, even if additional enzymes, such as the O-acetyltransferase ausQ and the cytochrome P450 monooxygenase ausR are still functional (PubMed:29076725).
  Evidence for the pathway: experimental (PMID:29076725)
Member: Cytochrome P450 monooxygenase ausR, gene ausR, UniProt Q5AR29, EC 1.-.-.-
  Cofactors: heme
  Location: Membrane; Single-pass membrane protein
  Function: Cytochrome P450 monooxygenase; part of the gene cluster B that mediates the biosynthesis of austinol and dehydroaustinol, two fungal meroterpenoids (PubMed:22329759). The first step of the pathway is the synthesis of 3,5-dimethylorsellinic acid by the polyketide synthase ausA (PubMed:22329759). 3,5-dimethylorsellinic acid is then prenylated by the polyprenyl transferase ausN (PubMed:22329759). Further epoxidation by the FAD-dependent monooxygenase ausM and cyclization by the probable terpene cyclase ausL lead to the formation of protoaustinoid A (PubMed:22329759). Protoaustinoid A is then oxidized to spiro-lactone preaustinoid A3 by the combined action of the FAD-binding monooxygenases ausB and ausC, and the dioxygenase ausE (PubMed:22329759, PubMed:23865690). Acid-catalyzed keto-rearrangement and ring contraction of the tetraketide portion of preaustinoid A3 by ausJ lead to the formation of preaustinoid A4 (PubMed:22329759). The aldo-keto reductase ausK, with the help of ausH, is involved in the next step by transforming preaustinoid A4 into isoaustinone which is in turn hydroxylated by the P450 monooxygenase ausI to form austinolide (PubMed:22329759). Finally, the cytochrome P450 monooxygenase ausG modifies austinolide to austinol (PubMed:22329759). Austinol can be further modified to dehydroaustinol which forms a diffusible complex with diorcinol that initiates conidiation (PubMed:22234162, PubMed:22329759). Due to genetic rearrangements of the clusters and the subsequent loss of some enzymes, the end products of the Emericella nidulans austinoid biosynthesis clusters are austinol and dehydroaustinol, even if additional enzymes, such as the O-acetyltransferase ausQ and the cytochrome P450 monooxygenase ausR are still functional (PubMed:29076725).
  Evidence for the pathway: curator inference (PMID:29076725)
Member: Austinoid biosynthesis clusters protein S, gene ausS, UniProt Q5AR28
  Function: Part of the gene cluster B that mediates the biosynthesis of austinol and dehydroaustinol, two fungal meroterpenoids (PubMed:22329759). The first step of the pathway is the synthesis of 3,5-dimethylorsellinic acid by the polyketide synthase ausA (PubMed:22329759). 3,5-dimethylorsellinic acid is then prenylated by the polyprenyl transferase ausN (PubMed:22329759). Further epoxidation by the FAD-dependent monooxygenase ausM and cyclization by the probable terpene cyclase ausL lead to the formation of protoaustinoid A (PubMed:22329759). Protoaustinoid A is then oxidized to spiro-lactone preaustinoid A3 by the combined action of the FAD-binding monooxygenases ausB and ausC, and the dioxygenase ausE (PubMed:22329759, PubMed:23865690). Acid-catalyzed keto-rearrangement and ring contraction of the tetraketide portion of preaustinoid A3 by ausJ lead to the formation of preaustinoid A4 (PubMed:22329759). The aldo-keto reductase ausK, with the help of ausH, is involved in the next step by transforming preaustinoid A4 into isoaustinone which is in turn hydroxylated by the P450 monooxygenase ausI to form austinolide (PubMed:22329759). Finally, the cytochrome P450 monooxygenase ausG modifies austinolide to austinol (PubMed:22329759). Austinol can be further modified to dehydroaustinol which forms a diffusible complex with diorcinol that initiates conidiation (PubMed:22234162, PubMed:22329759). Due to genetic rearrangements of the clusters and the subsequent loss of some enzymes, the end products of the Emericella nidulans austinoid biosynthesis clusters are austinol and dehydroaustinol, even if additional enzymes, such as the O-acetyltransferase ausQ and the cytochrome P450 monooxygenase ausR are still functional (PubMed:29076725). AusS is necessary for austinoids production and may play a possible function as a regulator (By similarity).
  Evidence for the pathway: curator inference (PMID:29076725)
Member: Iron/alpha-ketoglutarate-dependent dioxygenase ausU, gene ausU, UniProt A0A1U8QGE6, EC 1.14.-.-
  Cofactors: Fe cation
  Function: Iron/alpha-ketoglutarate-dependent dioxygenase; part of the gene cluster B that mediates the biosynthesis of austinol and dehydroaustinol, two fungal meroterpenoids (PubMed:22329759). The first step of the pathway is the synthesis of 3,5-dimethylorsellinic acid by the polyketide synthase ausA (PubMed:22329759). 3,5-dimethylorsellinic acid is then prenylated by the polyprenyl transferase ausN (PubMed:22329759). Further epoxidation by the FAD-dependent monooxygenase ausM and cyclization by the probable terpene cyclase ausL lead to the formation of protoaustinoid A (PubMed:22329759). Protoaustinoid A is then oxidized to spiro-lactone preaustinoid A3 by the combined action of the FAD-binding monooxygenases ausB and ausC, and the dioxygenase ausE (PubMed:22329759, PubMed:23865690). Acid-catalyzed keto-rearrangement and ring contraction of the tetraketide portion of preaustinoid A3 by ausJ lead to the formation of preaustinoid A4 (PubMed:22329759). The aldo-keto reductase ausK, with the help of ausH, is involved in the next step by transforming preaustinoid A4 into isoaustinone which is in turn hydroxylated by the P450 monooxygenase ausI to form austinolide (PubMed:22329759). Finally, the cytochrome P450 monooxygenase ausG modifies austinolide to austinol (PubMed:22329759). Austinol can be further modified to dehydroaustinol which forms a diffusible complex with diorcinol that initiates conidiation (PubMed:22234162, PubMed:22329759). Due to genetic rearrangements of the clusters and the subsequent loss of some enzymes, the end products of the Emericella nidulans austinoid biosynthesis clusters are austinol and dehydroaustinol, even if additional enzymes, such as the O-acetyltransferase ausQ and the cytochrome P450 monooxygenase ausR are still functional (PubMed:29076725).
  Evidence for the pathway: curator inference (PMID:29076725)
Member: Short chain dehydrogenase ausX, gene ausX, UniProt P9WEP2, EC 1.1.1.-
  Function: Short chain dehydrogenase; part of the gene cluster A that mediates the biosynthesis of austinol and dehydroaustinol, two fungal meroterpenoids (PubMed:22329759). The first step of the pathway is the synthesis of 3,5-dimethylorsellinic acid by the polyketide synthase ausA (PubMed:22329759). 3,5-dimethylorsellinic acid is then prenylated by the polyprenyl transferase ausN (PubMed:22329759). Further epoxidation by the FAD-dependent monooxygenase ausM and cyclization by the probable terpene cyclase ausL lead to the formation of protoaustinoid A (PubMed:22329759). Protoaustinoid A is then oxidized to spiro-lactone preaustinoid A3 by the combined action of the FAD-binding monooxygenases ausB and ausC, and the dioxygenase ausE (PubMed:22329759, PubMed:23865690). Acid-catalyzed keto-rearrangement and ring contraction of the tetraketide portion of preaustinoid A3 by ausJ lead to the formation of preaustinoid A4 (PubMed:22329759). The aldo-keto reductase ausK, with the help of ausH, is involved in the next step by transforming preaustinoid A4 into isoaustinone which is in turn hydroxylated by the P450 monooxygenase ausI to form austinolide (PubMed:22329759). Finally, the cytochrome P450 monooxygenase ausG modifies austinolide to austinol (PubMed:22329759). Austinol can be further modified to dehydroaustinol which forms a diffusible complex with diorcinol that initiates conidiation (PubMed:22234162, PubMed:22329759). Due to genetic rearrangements of the clusters and the subsequent loss of some enzymes, the end products of the Emericella nidulans austinoid biosynthesis clusters are austinol and dehydroaustinol, even if additional enzymes, such as the O-acetyltransferase ausQ and the cytochrome P450 monooxygenase ausR are still functional (PubMed:29076725).
  Evidence for the pathway: curator inference (PMID:29076725)
Member: Pimaradiene synthase pbcA, gene pbcA, UniProt A0A1U8QHE3, EC 4.2.3.30, 5.5.1.13
  (2E,6E,10E)-geranylgeranyl diphosphate => ent-copalyl diphosphate [RHEA:14841] PMID:27098256
  ent-copalyl diphosphate => ent-pimara-8(14),15-diene + diphosphate [RHEA:25540] PMID:27098256
  Cofactors: Mg(2+)
  Function: Bifunctional terpene synthase; part of the gene cluster that mediates the biosynthesis of the diterpene ent-pimara-8(14),15-diene (PD) (PubMed:22506079, PubMed:27098256). Within the cluster, the HMG-CoA reductase AN1593 functions in the mevalonate pathway, which produces isoprenoid precursors (PubMed:22506079, PubMed:27098256). The geranylgeranyl pyrophosphate (GGPP) synthase AN1592 is needed in the formation of GGPP, the precursor for diterpenes (PubMed:22506079, PubMed:27098256). Lastly, the pimaradiene synthase pbcA performs the 2 cyclization steps that convert GGPP to ent-pimara-8(14),15-diene with ent-copalyl diphosphate as an intermediate (PubMed:22506079, PubMed:27098256). The putative roles of the remaining cluster enzymes in ent-pimara-8(14),15-diene biosynthesis is unclear (Probable). The cytochrome P450 monooxygenase AN1598, the glutathione S-transferase AN1595, the oxidoreductases AN1596 and AN1597 probably function as decorative enzymes (Probable). It is possible that in biological conditions the compound is oxidized to ent-pimara-8(14),15-dien-19-oic acid, which is a bioactive diterpene compound predominant in many plant extracts (Probable).
  Evidence for the pathway: experimental (PMID:27098256)

Pathway: terpenoid biosynthesis (secondary metabolite biosynthesis) in Aspergillus nidulans (strain FGSC A4 / ATCC 38163 / CBS 112.46 / NRRL 194 / M139) (Emericella nidulans). (part 2 of 2)
